Type: complex
Organism: Homo sapiens

Targets:
1. [this complex] up-regulates Proliferation (phenotype) (indirect). PMID 19516275
2. [this complex] down-regulates Apoptosis (phenotype) (indirect). PMID 19516275
3. [this complex] is a component of AEP complex (complex). PMID 20153263
4. [this complex] up-regulates the activity of POLR2A by phosphorylation. PMID 32048991
5. [this complex] destabilizes AFF2 by phosphorylation. PMID 17135274
6. [this complex] destabilizes MLLT1 by phosphorylation. PMID 17135274
7. [this complex] destabilizes MLLT3 by phosphorylation. PMID 17135274

Regulator: P-TEFb
Identifier: SIGNOR-C238
Members: CCNT1, CDK9